# GLN3 regulon (part 2 of 4)

Organism: Saccharomyces cerevisiae S288c
Source: YEASTRACT+
Targets: 4942 genes: 379 with DNA binding evidence, 4870 with expression evidence, 307 with both
Sign: positive means that the factor raises the gene's expression

RT-PCR - wt vs TF mutant (indirect evidence; Zhang 2018, PMID 30246534). Strain BY4741. Condition: wt vs DELTAgat1-overexpressing truncated Gln3p1-653: Strains were first grown in YNB + ammonium sulfate medium, supplemented with 25 mg/L leucine, 25 mg/L histidine, and 25 mg/L methionine overnight at 30.C, then cells were diluted to A600=0.2 and transferred to YPD medium for 48h. Genes positively regulated (1):
DUR3

RT-PCR - wt vs TF mutant (indirect evidence; Zhang 2018, PMID 30246534). Strain BY4741. Condition: wt vs DELTAdal80-overexpressing truncated Gln3p1-653: Strains were first grown in YNB + ammonium sulfate medium, supplemented with 25 mg/L leucine, 25 mg/L histidine, and 25 mg/L methionine overnight at 30.C, then cells were diluted to A600=0.2 and transferred to YPD medium for 48h. Genes positively regulated (1):
DUR3

RT-PCR - wt vs. TF double mutant (indirect evidence; Sato 2021, PMID 33624780). Strain X2180-1B. Condition: Nitrogen starved cells (Cells were grown in YPD medium to an early logarithmic phase. For nitrogen starvation, cells were washed once and further cultured for 6 h in SD-N ((0.17% yeast nitrogen base without amino acids and ammonium sulfate, and 2% glucose)). Genes positively regulated (5):
AVT2, AVT6, AVT7, AVT1, AVT4

RT-PCR - wt vs. TF double mutant (indirect evidence; Sato 2021, PMID 33624780). Strain X2180-1B. Condition: Cells cultured in medium containing SD + Gln (SD-N medium supplemented with 10 mM glutamine) and then further cultured for 6 hour after shifting to SD + Pro (SD-N medium supplemented with 10 mM proline) medium. Genes positively regulated (1):
AVT4

RT-PCR - wt vs TF mutant (indirect evidence; PMID 36098787). Strain BY4741. Condition: YPD medium + Rap + 6h during whole-cell bioconversion. Genes positively regulated (7):
GDH2, ARO10, ARO80, ARO8, ARO9, GAP1, ADH2

RT-PCR - wt vs TF mutant (indirect evidence; PMID 36098787). Strain BY4741. Condition: YPD medium + 6h during whole-cell bioconversion. Genes positively regulated (2):
ARO8, ARO9

Northern blot - wt vs TF double mutant (indirect evidence; PMID 36960709). Strain TCY36. Condition: Wickerhams’s minimal medium with glutamate as nitrogen source + Rapamycin. Genes positively regulated (2):
UGA1, DAL5

Northern blot - wt vs TF double mutant (indirect evidence; PMID 36960709). Strain TCY36. Condition: Wickerhams’s minimal medium with proline as nitrogen source + Rapamycin. Genes positively regulated (2):
UGA1, DAL5

Northern blot - wt vs TF double mutant (indirect evidence; PMID 36960709). Strain TCY36. Condition: Wickerhams’s minimal medium + Rapamycin. Genes positively regulated (1):
DAL5

Northern blot - wt vs TF double mutant (indirect evidence; PMID 36960709). Strain TCY36. Condition: Wickerhams’s minimal medium with proline as nitrogen source. Genes positively regulated (1):
DAL5

RT-PCR - wt vs TF mutant (indirect evidence; PMID 37270859). Strain BY4741. Condition: YPD medium + 20/50mM boric acid. Genes positively regulated (1):
ATR1

RT-PCR - wt vs TF mutant (indirect evidence; PMID 37357465). Strain S288C. Condition: YNB medium + L-Methionine sulfoximine. Genes positively regulated (2):
GDH2, DAL5

RT-PCR - wt vs TF mutant (indirect evidence; PMID 37357465). Strain S288C. Condition: YNB medium - proline as sole nitrogen source. Genes positively regulated (2):
GDH2, DAL5

RT-PCR - wt vs TF mutant (indirect evidence; PMID 37357465). Strain S288C. Condition: YNB medium. Genes positively regulated (2):
DAL5, MEP2

RT-PCR - wt vs TF mutant (indirect evidence; PMID 37357465). Strain S288C. Condition: YNB medium + Rapamycin. Genes positively regulated (2):
DAL5, MEP2

lacZ - wt vs TF mutant (indirect evidence; Stanbrough 1995, PMID 7568152). Strain S288c. Condition: cells grown on glutamine as nitrogen source. Genes positively regulated (1):
GDH2

lacZ - wt vs TF mutant (indirect evidence; Stanbrough 1995, PMID 7568152). Strain S288c. Condition: cells grown on glutamate as nitrogen source. Genes positively regulated (1):
GAP1

lacZ - wt vs TF mutant (indirect evidence; Stanbrough 1995, PMID 7568152). Strain S288c. Condition: cells grown on urea as nitrogen source. Genes positively regulated (1):
GLN1

 (Blinder 1995, PMID 7608102). Strain S288c. Genes regulated, sign not stated (2):
GDH2, GLN1

 (Rai 1995, PMID 7785325). Strain S288c. Genes regulated, sign not stated (1):
PUT3

lacZ - wt vs TF mutant (indirect evidence; Stanbrough 1995, PMID 7798155). Strain S288c. Condition: glutamine/glutamate/urea as N source. Genes positively regulated (1):
GAP1

lacZ - wt vs TF mutant (indirect evidence; Talibi 1995, PMID 7899074). Strain S288c. Condition: minimal proline medium (0,1% proline) + 0,1% GABA. Genes positively regulated (2):
UGA4, UGA1

Northern blot - wt vs TF mutant (indirect evidence; ElBerry 1993, PMID 8335627). Strain SIGMA1278b. Condition: Wickerham's minimal medium + proline. Genes positively regulated (1):
DUR3

Northern blot - wt vs TF mutant (indirect evidence; Daugherty 1993, PMID 8416910). Strain SIGMA1278b. Condition: Wickerham's minimal medium + proline. Genes positively regulated (10):
GDH2, CAN1, DAL1, DAL4, DAL2, DAL7, GAP1, PUT1, PUT4, GDH1

Northern blot - wt vs TF mutant (indirect evidence; Coffman 1996, PMID 8622686). Strain TCY1. Condition: Wickerham's minimal medium + proline. Genes positively regulated (2):
UGA4, GAP1

Northern blot - wt vs TF mutant (indirect evidence; Coffman 1996, PMID 8622686). Strain TCY1. Condition: Wickerham's minimal medium + GABA. Genes positively regulated (1):
PUT1

lacZ - wt vs TF mutant (indirect evidence; Stanbrough 1996, PMID 8636059). Strain S288c. Condition: glutamate as N source. Genes positively regulated (1):
GAP1

Northern blot - wt vs TF mutant (indirect evidence; Smart 1996, PMID 8816501). Strain TCY1. Condition: Wickerham's minimal medium + proline. Genes positively regulated (1):
CAR1

Enzyme activity - wt vs TF mutant (indirect evidence; Dubois 1997, PMID 9065690). Strain S288c. Condition: growth on glutamate (release of nitrogen catabolite repression). Genes positively regulated (1):
CAR1

lacZ - wt vs TF mutant (indirect evidence; Soussi-Boudekou 1997, PMID 9106207). Strain SIGMA1278b. Condition: Minimal medium + NH4+. Genes positively regulated (1):
DAL80

lacZ - wt vs TF mutant (indirect evidence; Soussi-Boudekou 1997, PMID 9106207). Strain SIGMA1278b. Condition: Minimal medium + proline. Genes positively regulated (1):
DAL80

 (Bon 1997, PMID 9170245). Strain S288c. Genes regulated, sign not stated (4):
ASP3-1, ASP3-2, ASP3-3, ASP3-4

lacZ - wt vs TF mutant (indirect evidence; Coffman 1997, PMID 9171383). Strain TCY1. Condition: Minimal medium + proline. Genes positively regulated (3):
GAT1, DAL3, DAL80

Northern blot - wt vs TF mutant (indirect evidence; Coffman 1997, PMID 9171383). Strain TCY1. Condition: Minimal medium + glutamine. Genes positively regulated (1):
DAL80

Northern blot - wt vs TF mutant (indirect evidence; Coffman 1997, PMID 9171383). Strain TCY1. Condition: Minimal medium + proline. Genes positively regulated (1):
DAL80

lacZ - wt vs TF mutant (indirect evidence; Marini 1997, PMID 9234685). Strain S288c. Condition: 0,1% Glutamine (nitrogen source). Genes positively regulated (2):
MEP1, MEP2

lacZ - wt vs TF mutant (indirect evidence; Marini 1997, PMID 9234685). Strain S288c. Condition: 20mM Ammonium 0,1% glutamine(nitrogen source). Genes positively regulated (1):
MEP3

Northern blot - wt vs TF mutant (indirect evidence; Coffman 1997, PMID 9287023). Strain TCY1. Condition: Minimal medium + glutamine. Genes positively regulated (3):
PRB1, CPS1, PEP4

Northern blot - wt vs TF mutant (indirect evidence; Coffman 1997, PMID 9287023). Strain TCY1. Condition: Minimal medium + proline. Genes positively regulated (2):
PRB1, CPS1

lacZ - wt vs TF mutant (indirect evidence; Valenzuela 1998, PMID 9657994). Strain S288c. Condition: ammonium sulfate as N source. Genes positively regulated (1):
GLT1

Microarray analysis - WT vs TF Deletion (indirect evidence; Staschke 2010, PMID 20233714). Strain WY798. Condition: Grown in synthetic medium (SD) (2% dextrose, 0.5% ammonium sulfate) + amino acids w/o histidine (SC medium). Cells treated for 1 h with 10 mM 3-AT. Transcription factor gene deletion. Genes positively regulated (643):
PAU8, SEO1, TIM12, PHO3, PBY1, EXO84, SND3, CMD1, TPS1, SHE3, AGP2, HSL7, MAK5, CNS1, ICS2, AMN1, CDC28, UBS1, SSE2, SEC66, SMY2, UMP1, TAF5, AME1, NGR1,
MET8, SDS24, VVS1, YBR242W, DUT1, PPS1, DPB3, SAF1, YBR284W, CTP1, YCL068C, KRR1, PRD1, KAR4, GLK1, GID7, FRM2, CDC10, MRPL32, CIT2, MAK32, YCR023C, BPH1, ELO2, PHO87,
YCR041W, PER1, TAH1, HCM1, RAD18, ATG15, FUB1, KIN82, CDC39, RDS1, YDL241W, HO, GCS1, YDL221W, CDC13, NOP6, YDL199C, ASF2, PPH22, CDC9, YDL129W, VCX1, PCL2, CYK3, NDE2,
SUB2, RPL13A, MRK1, IDP1, UBC9, RAD59, LHP1, SLM3, RPT2, NTH1, YRB1, LYS14, ENA2, NRG1, HEM12, PST1, PET100, RLI1, SWF1, MKC7, STB3, HSP42, UBC1, SCC2, RVB1,
MSS116, REF2, CPP2, MRPL7, YDR249C, MET32, PMP3, PHM6, GIC2, HIM1, SWA2, SWR1, HXT6, YDR344C, TFC6, KEI1, ARO10, CIN10, RVS167, IAT4, HPT1, ADE8, SNX41, GPI19, TOM1,
RPL27B, JIP4, YDR491C, ITR1, STL1, IRC4, DLD3, HHY1, POL5, GTA1, UTR4, RAD23, TIM9, IRC22, FMP52, TMA20, ISC1, SMB1, CHZ1, YPT31, ARB1, SAH1, TDA2, MET6, SLX8,
SHO1, GLO3, DDI1, FTR1, YER152C, PET122, YER158C, BCK2, TMT1, FMP10, YER188W, AAD16, AGP3, RGD2, TUB2, RPO41, FRS2, GAT1, YFH7, MIC19, YFR018C, ULI1, PTR3, SMC2, CDC26,
ERJ5, RET2, HXK1, COS12, PDE1, KAP114, EMC4, OST5, NIF3, MDM34, YPT32, MIG2, SIP2, KEX1, YGL188C, COX4, YGL185C, TOS3, RPL9A, YGL114W, PAN2, NUP145, SGF73, PYC1, RPT6,
OCH1, RPL24A, SCW11, PDR1, PRP18, MSB2, RPS25A, RME1, UFD1, ART5, MRP13, DRN1, MDR1, MEP1, PRE9, GTO1, CHO2, PSD2, FYV8, YCH1, YHB1, CPD1, YGR259C, TNA1, YGR266W,
YGR273C, TAF1, RTT102, MAL13, ARN1, GOS1, RIM101, SNF6, OTU2, SHU1, TIM10, SOD2, YSC84, RPN1, DAP2, DOG2, COX6, SSZ1, LRP1, HXT1, CDC12, FUR1, CHS7, RPC10, PEX28,
GND1, PTH1, SMN1, IMD2, PAU14, YIL165C, SUC2, NDC80, YIL141W, AXL2, ASG1, SIM1, YIL100W, PRK1, SDS3, RCI37, SER33, MAM33, RNR3, PCL7, IRR1, CFD1, IRC24, ATG36, ATP12,
SET2, FAR1, SSY5, YAK1, NCA3, LSB6, MET3, MLO127, CBF1, CCT5, SOD1, IBA57, MET5, YJR149W, URA1, TRP3, EMC3, PEX1, CTK1, PMU1, SSH4, HOT13, LHS1, OAR1, RGT1,
AIM26, TCD2, SAP190, UTH1, PAU18, AYT1, YLL053C, AQY2, YBT1, RNP1, ENT4, COX19, PSR1, RLP24, TRX1, YLR122C, NCW2, YKE2, IRC20, MEC3, NKP2, YLR326W, NMA1, REC102, NUP2,
YLR338W, GAS2, CIS1, YLR349W, LUG1, GRX8, YLR366W, RPS22B, VID22, CSR1, SMC6, VPS33, BDF1, YLR402W, CTR3, MAG2, SEN1, IMD3, DIF1, SST2, PDP3, YLR464W, YML133C, ERO1, MSC1,
PGA3, TUB3, NDI1, YML108W, URA5, TAF13, GIM5, ATP18, DUS1, FPR3, RPL6A, ERV41, TEM1, RPS1B, NTE1, SPC2, SUR7, GAL80, GSF2, NDC1, NSE5, PSP2, HXT2, FMS1, MSN2,
YET2, STB2, NAT4, YMR084W, YMR085W, YTA12, NPL6, YMR103C, YPK2, PGM2, MED11, SAS2, GID8, CIN4, SIP5, NDE1, ATG16, ALD2, PAI3, ECM5, RGM1, ADD37, SPG5, YMR193C-A, YMR194C-A,
CLN1, ERG2, MGL2, SCJ1, GAS3, FUS2, BCH1, GTO3, YMR253C, COX7, ROY1, TIF11, YMR265C, SCS7, ZDS1, CAT8, GOT1, GSR1, PRC1, ADH2, GAS1, TGL3, YMR315W, SNO4, ERR3,
SNZ2, MDJ2, EGT2, KRE1, PFS2, PHA2, DAL82, BXI1, CLA4, PUS4, PCL1, PRM1, CAF120, POL2, LTO1, YTP1, VID27, MRX7, NNR1, SLZ1, YNL195C, YNL194C, DUG3, PBR1, IGO1,
NSG2, PGA2, LSM7, MEP2, TEP1, ESBP6, YNL115C, CYB5, POL1, RPL9B, SUN4, ARP5, NCE103, HDA1, PYP1, LRO1, SMM1, YNR025C, MVD1, AGA1, FPK1, YNR065C, YNR066C, YNR068C, PAU6,
AAD15, YOL163W, CSS3, ENB1, YOL153C, GRE2, SMF1, MCH4, MSN1, SHR5, ITR2, RFC4, MET22, CRT10, DDR2, GAL11, OPI10, SIL1, HTZ1, AUS1, ERP4, YOR029W, HMS1, YOR041C, IRC23,
GYP1, ECM3, KTR1, CRC1, RAS1, INP53, RPO31, RPT5, RGA1, RUP1, YOR170W, YRM1, DCS2, YOR186W, BFR1, STE4, ISU2, RPL33B, YOR248W, RPT4, RPN8, DSE3, MPD1, MUM3, CPA1,
MCH5, SFG1, GNT1, PMT3, YOR343C, CIR2, PRE10, PIP2, ACM1, DIP5, FUM1, CUB1, ATG41, SRP68, ALG5, CHP1, GRE1, SAR1, TYW1, TCO89, CUP9, YPL162C, TGS1, RPL33A, YPL136W,
HHO1, CAR1, GDE1, MGR2, EEB1, SEC62, SSU1, SEC16, RPS9A, TIM50, GRX5, PDR12, SUR1, LEE1, OAZ1, DIG1, ISM1, PMA2, SRL4, RET3, ICL2, SUT2, GLN1, ERV2, ARO7,
YPR064W, ROX1, SPE3, ASR1, RPL11A, PRE2, ISR1, MRI1, CLB2, SCD6, KAR3, YPR148C, NCE102, MAY24, TIF3, MRP2, NUT2, JIP5, SKI3, AQY1, PMT2, YAR053W, YAR062W, IMD1, YBL112C,
RTG3, SFT2, ECM21, RPL32, HOI1, BOI1, YBL065W, KIP1, PIN4, PRE7, SHE1, ACH1, GPI18, GRX7, OLA1, RKM3, ZTA1, PRP6, AKL1, YBR062C, ECM2, YBR071W, HSP26, RDH54, IST2,
POL30, ARG3, SCP160, SMC3, GYP6, BET4, ECM19, IMP21, SNR11, SNR3, SNR44, SNR54, SNR63, SNR77, SNR8, RDN5-3, YHL006W-A, YHR070C-A

Microarray analysis - WT vs TF Deletion (indirect evidence; Staschke 2010, PMID 20233714). Strain WY798. Condition: Grown in synthetic medium (SD) (2% dextrose, 0.5% ammonium sulfate) + amino acids w/o histidine (SC medium). Transcription factor gene deletion. Genes negatively regulated (198):
PAU8, NPL4, TAE1, MIC12, CHA1, KAR4, BIK1, YIH1, TAH1, YCR090C, YDL241W, NOP6, GGC1, RPL41A, UBP1, YDL085C-A, HEM13, MKC7, YDR209C, EXG2, TIM11, YDR341C, APT2, YDR476C, PCM1,
GLY1, URA3, NOP16, FCY21, GPP2, MRX1, PMD1, MYG1, ULI1, YGL230C, MIG2, ARI1, ARC1, KAP122, IMO32, ACB1, SPT4, RRP46, ASK10, YGR160W, TRS65, ATF2, SKI6, RTA1, GPI1,
YGR226C, YGR259C, RTT102, PAU12, PAU13, RPL8A, RPS20, DED81, SLT2, YHR033W, PIH1, FSH1, SSZ1, IPI1, FUR1, GND1, CRG1, PAU14, YIL108W, YIL100W, LYS12, THS1, SEC28, YKE4, NRE1,
PAU1, HXT9, RPS14B, TOH1, INO1, URA2, PRM10, RNR2, MDE1, LIA1, SOR1, LOS1, LOT5, YKL162C-A, KDX1, KTI12, HAP4, CWP1, IXR1, KTR2, YKR075C, PAU18, YEH1, AFB1, YPS3,
STM1, UPS2, DPH5, NCW2, MSS51, RPS28B, YHC1, RPL38, YLR349W, ORM2, INA1, PUN1, DIF1, PAU4, PGA3, NSE5, APT1, YML018C, PPZ1, ANY1, HXT2, SOK2, CCS1, YMR057C, SEC14,
ILV2, CIN4, NDE1, ROT1, ERG2, SCJ1, DFG5, RKR1, YMR315W, DIA1, YMR321C, RPS19B, CLA4, RPC19, RPL16B, YNL058C, MSG5, SIW14, RLP7, HUB1, ABZ1, YNR065C, PAU6, PAU20, WSC3,
RPS15, SIL1, GAS5, MDM38, CKA2, YOR062C, ATX2, KTR1, IAH1, RGA1, HEM15, RPL33B, YOR248W, MPD1, MCH5, FDH1, SAM4, FUM1, FLC1, GUP2, YPL162C, RPL33A, TAF14, GDE1, HTC1,
TIM50, OAZ1, SSN3, TRM44, RET3, HAL1, SUT2, YPR130C, URN1, RHO1, ARR2, MYO4, ERP1, IMD1, YBL108W, ALG3, ECM13, RER2, FUR4, YDR524W-A, MNC1, SNR63, YFL021C-A

Microarray analysis - wt vs TF mutant (indirect evidence; Staschke 2010, PMID 20233714). Strain EG328-1A. Condition: RNA prepared from wt and DELTAgcn2DELTAgln3 cells treated for 1 h with 10 mM 3-AT. Genes positively regulated (148):
YAL064W-B, YMC2, LYS2, YSW1, ROT2, HIS7, ARO4, YCR018C-A, YDL242W, RBS1, QRI7, THI3, RTK1, ARP10, TMN2, ECM18, NVJ3, ATO3, RIB3, CAB1, YDR541C, SPC25, HOM3, HIS1, FCY2,
ALD5, ILV1, YER097W, VFA1, GRX4, ECM32, YER181C, HAC1, AGX1, CAF16, PES4, BNA6, YFR054C, CLG1, MND1, YGL182C, ARO2, ARO5, TRP5, YGL024W, LEU1, YGR022C, ERV1, VHT1, CLD1,
YGR115C, YGR122C-A, ASN2, HGH1, YGR269W, BIO2, THR1, ERC1, SAE3, ARO9, BAT1, YIL163C, YIL102C, AIR1, HOP1, SNP1, VHR1, YJL225C, REE1, ACO2, MPS3, MHO1, ILV3, ESS1, YJR020W,
RAD26, UTR1, YJR079W, PXP2, NNF1, DMO1, MNS1, OAC1, YKL102C, YKL030W, MAE1, PUT3, ECM4, BAS1, DPS1, RAD5, YLR152C, ATG38, YLR235C, RSO55, FBP1, GMC2, PHO84, SPT5, ARG80,
SEG1, CTF13, YKU80, YMR153C-A, RAD14, ATR2, YMR306C-A, STB1, YNL228W, YNL226W, POP1, NAF1, LEU4, HRB1, LYS9, BIO4, YOL160W, PPM2, SPO21, YOR012W, LEU9, BAG7, MRM1, YOR203W, SAS5,
YOR282W, TEA1, YAH1, YPL251W, CIN2, ISU1, YPL073C, AGC1, YPR039W, DBF20, TPO3, ATG13, ATP6, TFC3, BNA4, POP8, EDS1, BAP2, PFF1, LYS20, SNR48, SNR53, RDN18-1

Microarray analysis - wt vs TF mutant (indirect evidence; Staschke 2010, PMID 20233714). Strain EG328-1A. Condition: RNA prepared from wt and DELTAgcn4DELTAgln3 cells treated for 1 h with 10 mM 3-AT. Genes negatively regulated (139):
TDA8, YBR099C, FES1, SMP1, YBR232C, APA1, NFS1, HSP30, HMRA1, YCR102C, ADH7, AAD4, PRR2, YDL114W, RPN4, YDL011C, GIS1, CTH1, YDR193W, AHA1, ADR1, PCF11, DIN7, DON1, HNT2,
YDR455C, MFA1, EMI2, MEI4, FCY22, AAD6, MDJ1, YFL012W, RRT5, YGL138C, KSS1, BTN2, YGR210C, ZPR1, RIE1, YGR293C, SPO11, AIM17, YHL005C, NEM1, DOG1, SAE3, KSP1, ANS1, REC104,
YHR180W, ULP2, ATG45, GAT4, YJL195C, CDC6, YJL175W, IME2, SSC1, YJR056C, YKL169C, MMP1, HSP104, SSA2, SSK1, PER33, YLR108C, YLR177W, YLR217W, HSP60, LCB5, VPS65, YLR339C, YLR460C, CVM2,
LAF1, HSC82, YMR209C, RPS10B, YMR317W, YNL324W, YNL303W, HCH1, YNL205C, YNL120C, ASI3, SIS1, LST8, PHM7, YOL079W, YOL014W, HRD1, MDM12, SGT2, STI1, RSB1, VAM10, FYV12, IRC13, RFM1,
CIN1, AMF1, HSP82, YIG1, YPL185W, PRP46, SSE1, MET31, YPR014C, CUR1, DFP2, CDC27, YBL083C, YKR104W, CSH1, SUF10, EMT5, GIP2, SNR31, SNR39, SNR5, SNR62, SUF16, SUF17, SUF3,
TGA1, YNCL0004C, YNCB0018W, YNCC0001C, YNCE0012W, YNCJ0002C, YNCK0005C, YNCL0044W, YNCM0010W, YNCP0004C, YNCB0005C, YNCD0001W, YNCP0023W, YNCB0011C

Microarray analysis - wt vs TF mutant (indirect evidence; Staschke 2010, PMID 20233714). Strain EG328-1A. Condition: RNA prepared from wt and DELTAgcn4DELTAgln3 cells treated for 1 h with 200 nM Rapamycin. Genes negatively regulated (497):
FLO9, YBR099C, YSA1, YBR116C, CBP6, TFC1, YBR144C, YSY6, YBR184W, YBR209W, GPX2, MRPS5, SHG1, DUG2, YBR292C, COS2, YCL065W, FYV5, MIC10, PEX34, EMC1, KCC4, NFS1, YCR001W, YCR050C,
YCR085W, MSH3, HMRA2, HMRA1, YDL211C, HEM3, RBS1, YDL186W, PPH21, NSE4, DUN1, UBX3, BDF2, PEX19, YDL050C, GPM2, YDL016C, YDL009C, MCD1, YDR008C, PSF1, ATG31, YDR029W, YOS9, SNF11,
YDR112W, PDS1, YDR114C, ECM18, YDR131C, YDR133C, VPS61, RUB1, YDR149C, YDR154C, YDR157W, TRM82, CSN9, UPC2, RAD9, HTA1, YDR230W, PRP28, YDR250C, YDR278C, RSC3, SSF2, IRC3, MRX8, ESF1,
MOR1, XRS2, CTS2, PHO92, DYN2, YDR431W, THI74, YDR445C, ECM11, MFA1, YDR467C, PUF6, SEC20, EMI1, SPS2, API2, YDR526C, YDR543C, YEL074W, MTC7, YEL023C, YEL014C, YEL010W, GIM4, NTF2,
KRE29, MEI4, YER091C-A, TMN3, DMC1, YFL068W, YFL067W, COS4, YFL051C, YFL040W, YFL032W, SMX2, AUA1, YFR056C, YFR057W, YGL260W, BRR6, TAN1, YGL218W, YGL217C, YGL214W, HOS2, RPS26A, YGL182C, SPO74,
HUR1, LYS5, YGL138C, YGL132W, YGL118C, YGL102C, LIF1, MAD1, YGL074C, DUO1, TYW3, YGL042C, HOP2, EFM5, YGR011W, MCY1, POP6, YGR035C, YGR122C-A, TPO2, YGR139W, BTN2, YGR151C, YGR164W, YGR182C,
MVB12, RSM27, YGR219W, YGR293C, PXP3, YHL041W, SPO13, ECM12, DOG1, SAE3, YHR095W, BIG1, ORC6, YHR125W, YHR130C, YHR139C-A, YHR173C, YIL177C, YIL175W, YIL163C, BNR1, AIM20, RPL40A, HOS4, SLM1,
YIL102C, SGA1, YIL025C, YIL001W, GAT4, MGA2, NCE101, YJL202C, BUD19, YJL182C, QCR8, YJL152W, IRC9, YJL120W, SET4, YJL015C, TDH2, YJR038C, YAE1, YJR071W, YJR087W, GRR1, DMO1, YJR157W, YJR162C,
YKL225W, YKL202W, TPO5, YKL169C, YKL123W, YKL115C, YKL111C, YKL083W, YKL076C, YKL066W, MDM35, YKL031W, PAP1, GMH1, YKR032W, YKR047W, RPL40B, YLL067C, NOC3, YLR012C, YLR036C, RIC1, YLR076C, YLR101C, CDC45,
PUS5, YLR169W, YLR184W, YLR202C, ADY4, YLR236C, FAR10, VPS63, YLR269C, YLR302C, YLR311C, VPS65, VPS38, YLR400W, YRF1-4, COS3, SEC65, CUE4, YML089C, TDA9, MFT1, MVP1, YMR052C-A, RCO1, YMR075C-A,
CTF13, YMR119W-A, DLT1, YMR141C, RPS16A, YMR153C-A, SPT21, RPL36A, MRPL44, RPS10B, YMR245W, YMR254C, TRM732, RIT1, YMR304C-A, YMR316C-A, YMR317W, YMR326C, YNL337W, COS1, FIG4, YNL319W, HXT14, YPT11, YNL303W,
RPL18B, YNL296W, MSB3, CUS2, TOF1, MPA43, SLA2, YNL235C, YNL234W, CNM67, SSU72, MER1, YNL205C, YNL193W, YNL170W, YNL143C, YNL140C, YNL089C, END3, TOM7, YNL043C, GPI15, YNL017C, YNL011C, ASI3,
YNR077C, YOL166C, YOL160W, YOL150C, PAP2, PTH4, YOL106W, YOL099C, YOL046C, YOL014W, RPB11, YOR015W, DDL1, CRS5, HIR2, YOR050C, VAM10, SGO1, YOR102W, YOR121C, PET123, RPS28A, YOR169C, FYV12, PEX27,
YOR199W, MCT1, YOR225W, SEC63, YOR263C, RBL2, YOR283W, BUD7, YOR300W, RRG7, YOR309C, YOR314W, YOR345C, YOR376W, AMF1, FRE5, RKM1, HRR25, YIG1, CSM4, YPL197C, PRM3, SET6, AIM44, YPL142C,
MSY1, YPL073C, UBP16, YPL068C, YPL025C, ECM23, ULP1, CIP1, YPR012W, YPR027C, PUF2, NHP6A, VPS69, YPR092W, YPR126C, YPR136C, YPR142C, YPR146C, BSP1, YPR197C, BI3, SPC72, MTW1, SNC1, YAR030C,
FLO1, YAR069C, YAR070C, YBL109W, BRN1, YBL083C, YBL077W, YBL071C, YBL053W, RRT1, YBL044W, POL12, LSM2, POP8, HHT1, RPL4A, YBR032W, CST26, YBR064W, SPT7, ICS3, APQ13, IRC18, HCA4, YJL032W,
YPR204W, YBR219C, TRR4, YER188C-A, TLC1, HSX1, SUF10, YJL136W-A, SNR14, EMT5, YML100W-A, SNR13, LSR1, SUF1, YAL037C-A, TRT2, SNR128, SNR33, SNR38, SNR39B, SNR43, SNR47, SNR48, SNR5, SNR50,
SNR51, SNR52, SNR56, SNR59, SNR6, SNR61, SNR68, SNR69, SNR71, SNR72, SNR73, SNR74, SNR76, SNR79, SNR9, SUF16, SUF17, SUF6, SUP51, TGA1, YNCL0004C, YNCD0021C, YNCB0018W, YNCL0044W, YNCM0010W,
YNCB0005C, YNCD0001W, YNCD0020W, YNCE0004C, YNCJ0017C, SUF23, YNCM0007C, YNCO0004C, YNCP0009W, YNCP0023W, YNCE0013W, YNCK0012C, YNCM0020W, YNCL0038W, YNCJ0018W, YNCC0005W, YNCB0013W, YNCD0009W, YNCD0014C, YNCD0016C, YNCL0009C, YNCD0013C, YNCJ0008W, YNCK0017W, YNCL0007W,
YNCB0015W, YNCD0011W, YNCK0006C, YNCM0033C, YNCM0004C, YNCA0006C, YNCB0006W, YNCD0006W, YNCD0019C, YNCD0028W, YNCE0005W, YNCL0002C, YNCM0009C, YNCJ0001C, YNCP0016W, YNCJ0015W, YNCB0011C, ALD1, MEL1, RPR1, MEO1, YER145C-A

Microarray analysis - WT vs TF Deletion (indirect evidence; Staschke 2010, PMID 20233714). Strain WY798. Condition: Grown in synthetic medium (SD) (2% dextrose, 0.5% ammonium sulfate) + amino acids w/o histidine (SC medium). Transcription factor gene deletion. Genes positively regulated (302):
YBR089W, PHO5, OPY1, IRA1, ADH5, AMN1, SSE2, DTR1, YBR190W, LDH1, DUR12, NGR1, THI2, VVS1, GID7, FUS1, GBP2, YCP4, CIT2, PET18, HO, GCS1, WHI4, FMP45, ASF2,
GID12, STE7, CMR1, BPL1, PCL2, NDE2, IDP1, SLM3, ARP2, GRX6, CPP3, EHD3, FMP16, VTC5, SPO71, CAB5, YDR199W, RAV2, COQ4, MFB1, GTB1, YDR262W, MSW1, CCC2, ZIP1,
RAD34, HIM1, UBX5, HXT6, YDR355C, YDR417C, SNX41, TSA2, JIP4, APA2, DLD3, VAB2, FAA2, BIM1, SRB4, GAL83, PHM8, GLN3, MXR1, ARG56, ICP55, SER3, MET6, SHC1, SSA4,
DSE1, FTR1, SPI1, PDA1, GAT1, YFL019C, BLM10, UBP6, COS12, CUP2, PEX14, RRT6, MF(ALPHA)2, YGL088W, SGF73, PYC1, YGL052W, OCH1, MIG1, PIB2, UGA1, NQM1, TFC4, MCO32, MUP1,
VOA1, CLB1, CLB6, MEP1, TFG1, PHO81, KEL2, GND2, TNA1, NPR3, SOD2, TDA3, DIA4, YHR054C, YHR138C, SPS100, DSE2, YHR218W, POT1, ASG1, AIM19, MAM33, PKP1, YIL014C-A, IST3,
DAL1, DAL3, GTT1, YIR043C, PEX2, RBH1, SET2, SNA3, NCA3, ASF1, MDV1, YJL017W, SAG1, CAL4, BNA1, OSM1, BNA2, SOD1, JHD2, ENT3, SGM1, PGU1, YJR154W, AAD10, MIA40,
STE3, MCR1, APE1, LPX2, UGP1, HFL1, TFA2, MSA2, MTD1, THI73, FRE8, MLO50, SHM2, SIC1, YLR112W, SLS1, YLR162W, FRE1, BNA5, THI7, YLR255C, UBC12, EST2, CIS1, ADE13,
MDM30, SSQ1, VID22, ECM30, MSC1, GTR1, ATR1, PRM6, YOX1, FMS1, PEX12, YMR027W, EIS1, RCH1, FET3, RIM9, KAR5, YMR085W, VBA1, YMR090W, SNO1, SNZ1, ADE17, YIM1, YMR172C-A,
DDR48, PAI3, SIP18, FPY1, GCV2, ICY1, YMR196W, CIK1, YMR206W, GAD1, RSN1, ADE4, EGT2, ORC5, LTO1, ATX1, YTP1, ATG4, MRPL22, MDG1, YGP1, MEP2, MLS1, DMA2, PMS1,
HEF3, IDP3, EGO4, AGA1, BIO5, BIO3, MNT4, ENB1, MSN1, SHR5, ATG34, IRA2, ARG1, GPM3, THI20, YOL024W, IRC10, TIR4, TIR2, NRT1, TGL5, RTC5, RUP1, NFI1, SER1,
PNT1, YOR302W, CPA1, SPS4, PYK2, ALD4, GDH1, YPL277C, KAR9, DIP5, GRE1, THI6, UIP4, COX10, OYE3, SPO19, DBP1, MSD1, SSU1, PMA2, IRC15, LSP1, GLN1, CLB5, ASN1,
AQY1, HPA2, AIM2, GEM1, GIP4, TPD3, ADE1, YBL112C, SSA3, PIN4, YBR013C, SCO1, FIG1, ZTA1, POL30, ARG3, PRY3, CHM7, SDH9, YIL080W, SNR3, SNR34, SNR64, SNR8, tS(GCU)L,
RDN5-1, RDN5-3

Microarray analysis - wt vs TF mutant (indirect evidence; Staschke 2010, PMID 20233714). Strain EG328-1A. Condition: RNA prepared from wt and DELTAgcn2DELTAgln3 cells treated for 1 h with 200 nM Rapamycin. Genes positively regulated (105):
YBR090C, YMC2, LYS2, YBR124W, YSW1, HIS7, ARO4, STP22, YCL001W-A, YCR101C, YDL242W, MSH5, YDL152W, YDL114W, GPR1, GCN2, YDR290W, YDR340W, FIT1, YEL008W, YER039C-A, HOM3, HIS1, FCY2, RGI1,
ALD5, PUG1, YER187W, ZNF1, LAM5, YFL032W, STE2, YFL012W, PES4, IME4, MND1, ARO5, YGL109W, YGL074C, YGL024W, MTL1, YGR139W, SPG1, MPC3, YHR020W, SAE3, ARO9, BAT1, YIL058W, VHR1,
ACO2, ILV3, PXP2, YKL177W, YKL102C, MBR1, YKL036C, YKL030W, MAE1, YKR041W, SPO75, YLR111W, YLR152C, ATG38, YLR235C, BOP2, RSO55, JIP3, YLR334C, FBP1, PHO84, ARG80, YMR082C, FKS3, YMR324C,
BSC4, BIO4, SPO21, YOR024W, YOR055W, LEU9, MPC54, YOR203W, YOR282W, TEA1, PAU21, ISU1, YPL073C, YPL062W, PDH1, REC8, DBF20, ARR3, TFC3, YAR047C, YBL012C, UGA2, SIP4, YCL074W, YCL075W,
LYS20, SNR189, SNR57, SNR62, SNR65

Microarray analysis - wt vs TF mutant (indirect evidence; Staschke 2010, PMID 20233714). Strain EG328-1A. Condition: RNA prepared from wt and DELTAgcn4DELTAgln3 cells treated for 1 h with 200 nM Rapamycin. Genes positively regulated (112):
YBR090C, YMC2, LYS2, YBR124W, HIS7, ARO4, YCL042W, SGF29, STP22, YCR006C, HSP30, THR4, YCR099C, EMA35, YCR101C, COS7, YDL242W, YDL163W, YDL162C, MSH5, SNA4, GPR1, RTK1, KRS1, YDR290W,
HNT2, YDR340W, DIT2, RIB3, YDR537C, PAD1, PRB1, TCA17, YER039C-A, HOM3, HIS1, RGI1, ALD5, ILV1, ZNF1, HAC1, CAF16, IGD1, PES4, YPS5, MND1, ARO2, ARO5, TRP5, ERV1,
VHT1, ASN2, YGR190C, MPC3, YHR020W, THR1, SCH9, BAT1, SNP1, VHR1, REE1, ACO2, BBC1, MPS3, ILV3, PXP2, YJR146W, COS5, OAC1, YKL102C, YJU2, MBR1, YKL036C, MAE1, YLR152C,
BOP2, YLR280C, RSO55, ILV5, PHO84, YML090W, SPT5, ARG80, SHH3, ADG3, POP3, BSC4, ATG2, POP1, LEU4, BIO4, PPM2, RTG1, YOR055W, LEU9, IRC13, TEA1, YAH1, YPL247C, ATG29,
ISU1, PDH1, YPR014C, DBF20, MRX3, UGA2, YBR085C-A, SIP4, YCL075W, LYS20, YGL006W-A, SNR67

Microarray analysis - wt vs TF mutant (indirect evidence; Staschke 2010, PMID 20233714). Strain EG328-1A. Condition: RNA prepared from wt and DELTAgln3 cells treated for 1 h with 200 nM Rapamycin. Genes positively regulated (78):
YBR090C, YBR124W, SGF29, YDL163W, YDL162C, YDL152W, BUD30, YDL023C, YDR193W, BUD26, YDR290W, HNT2, YDR340W, YDR360W, ZNF1, YFL032W, EDC1, SAE2, YGL138C, YGL109W, YGL074C, BRP1, YGR114C, YGR115C, SPG1,
YGR242W, YGR291C, YHL012W, YHR145C, YIL163C, YIL102C, YJL220W, YJL182C, REC107, YJR128W, YJR146W, MNN4, YKL177W, YKR041W, YLL067C, YLR269C, SPO77, YLR379W, YRF1-4, YMR031W-A, YMR135W-A, ADG3, YNL296W, YNL017C, RTG1,
YOR008C-A, YOR024W, RSB1, MCT1, OSW1, FRE5, ATG29, ECM23, YPR039W, SMK1, YPR177C, OLI1, TFC3, YAR047C, YCL074W, YCL075W, SNR190, HSX1, YIL171W, SNR189, SNR39B, SNR53, SNR58, SNR62, SNR65,
YNCJ0006W, YNCK0003W, MEL1

Microarray analysis - WT vs TF Deletion (indirect evidence; Staschke 2010, PMID 20233714). Strain WY798. Condition: Grown in synthetic medium (SD) (2% dextrose, 0.5% ammonium sulfate) + amino acids w/o histidine (SC medium). Cells treated for 1 h with 200 nM rapamycin. Transcription factor gene deletion. Genes positively regulated (1026):
TIM12, PHO3, RAD16, VMA2, BMT2, MAK5, ADH5, MRPS9, RTC2, RPB5, CNS1, AMN1, CDC28, TOS1, SEC66, SMY2, MBA1, RPS9B, RPL21A, RIM2, YBR197C, DUR12, PYC2, SWC5, VHC1,
AAG1, YBR242W, ENP1, SPO23, RIB5, EFM2, MRPL27, HAB1, APM3, SUL1, PCA1, MAL33, MAL31, KRR1, KAR4, SPB1, YCL041C, GFD2, HIS4, FUS1, FRM2, AGP1, LEU2, ILV6, MRPL32,
SRD1, YCR023C, RPS14A, ELO2, IMG1, PWP2, CPR4, IMG2, SSK22, YCR087C-A, FIG2, YCR090C, GIT1, MPH2, YDL241W, ADY3, GUD1, PTP1, SHS1, YDL218W, NOP6, UGA4, NHP2, MRPL11, GGC1,
RPL35A, YDL187C, MRX19, INH1, GLT1, UGX2, FAP7, YDL158C, SAS10, RPC53, RPP1B, UBP1, CYK3, RRP42, POL3, BUG1, PMT1, ASM4, LUC7, NDE2, RPS16B, RPL13A, RPP1A, RPL31A, CBS1,
IDP1, UBC9, RPS29B, YDL057W, MCH1, LHP1, MRP10, MTF2, PRM7, YDL038C, YDL032W, CDC7, NOP1, YDL012C, YRB1, TRP1, YDR010C, RPL4B, DAD1, GCV1, FAL1, ARO3, RPC11, BAP3, HEM12,
MAK21, RPS13, RAD55, PET100, RRP8, SSS1, RRP1, ILT1, RLI1, YDR094W, ARX1, YDR102C, FOB1, MRPL1, TMA64, KIN1, INO2, ARO1, DOP1, MKC7, GIR2, ENT5, HOM2, ACL4, TAF10,
NGG1, SAS4, ATC1, RVB1, HST4, MSS116, CRF1, RTN1, AMD2, PEX5, VHS1, YDR248C, CTA1, PEX10, HEL2, TLD1, MTH1, PHM6, DPP1, HRQ1, SRP101, DPL1, MHR1, ATP5, BFR2,
GPI11, GIC2, MRPL35, TIM11, MRPS28, FCF1, YDR341C, HXT7, HXT6, PAL1, TRP4, BCP1, CDC40, KEI1, ARO10, RPP2B, SXM1, NCB2, URH1, ADE8, RPL12B, ARO80, SNX41, BNA7, CYM1,
DOT1, APT2, ADA2, UTP6, TSA2, RMT2, RPL27B, YDR474C, PHO8, SLD5, MZM1, RSM28, RPL37B, SAM2, GMC1, GNP1, SDH7, YDR514C, GRH1, RBA50, HLR1, KRE28, YDR535C, YEL073C, HPA3,
SIT1, AVT2, CAN1, NPR2, HHY1, RPL12A, RML2, GDA1, CYC7, UTR4, ANP1, YEL028W, SNU13, URA3, GCN4, YEA4, NOP16, PMI40, NUG1, TMA20, FAA2, PRO3, YAT2, SMB1, GLN3,
YEN1, MXR1, ACA1, TPA1, RSM18, RPL34A, PET117, FCY21, CEM1, GPP2, VHR2, ICL1, ARG56, VTC1, RPS24A, YER079W, AIM9, AIM10, TRP2, MET6, TSC11, AIM11, RAD51, FLO8, KAP123,
SHO1, AVT6, NSA2, LCP5, RPS26B, PMD1, YER135C, YER137C, LSM5, MYG1, YER158C, PAB1, CCA1, RPH1, TMT1, FMP10, FAU1, TOG1, DAK2, OTU1, TUB2, RPO41, MOB2, RPL22B, FRS2,
WWM1, SPB4, DEG1, LOC1, MIC19, IOC3, CSS2, HIS2, ULI1, PTR3, MET10, RPL2A, RPL29, QCR6, CDC26, OSW7, SAP155, KEG1, IRC6, RET2, IRC7, COS12, YGL262W, ADH4, ANK1,
MTO1, EMC4, OST5, VRG4, SDT1, COG1, ARO8, YGL188C, COX4, STR3, ATG1, TOS3, ROK1, CUP2, SUT1, ARI1, RPL9A, TIP20, SOH1, MET13, RPS2, PRP43, COQ8, CDC20, SNF4,
YGL114W, NSA1, RPL28, YGK1, LSG1, USE1, PAN2, MF(ALPHA)2, MMS2, DBP3, RPL7A, RPB9, MNP1, SGF73, MRH4, PYC1, PKP2, RNA15, HEM2, OCH1, MIG1, RPL24A, RPL30, CGR1, SCW11,
KAP122, ERG4, CDH1, MSB2, YGR018C, DPC29, RPS25A, MSP1, GSC2, ACB1, YGR039W, BUD9, SCM4, MUP1, SPT4, UPF3, PRP38, MRPL25, YGR079W, TOM20, GCD2, MRP13, RPL11B, PDC6, PRP31,

Systematic name: YER040W
Product: nitrogen-responsive transcriptional regulator GLN3
